geldanamycin biosynthetic gene cluster from Streptomyces hygroscopicus subsp. duamyceticus (MIBiG BGC0000067)

Organism: Streptomyces hygroscopicus subsp. duamyceticus (NCBI taxon 285527)
Biosynthetic class: PKS
Locus: DQ249341.1
Annotation: completeness unknown, quality questionable.

Compounds
- geldanamycin: C29H40N2O9, 560.2734 Da; SMILES C[C@H]1C[C@@H]([C@@H]([C@H](/C=C(/[C@@H]([C@H](/C=C\C=C(\C(=O)NC2=CC(=O)C(=C(C1)C2=O)OC)/C)OC)OC(=O)N)\C)C)O)OC; bioactivity: antibacterial, antifungal, antiprotozoal, cytotoxic; database ids pubchem:5288382

Genes, in cluster order
- ABB86408.1: GelA. predicted role: biosynthetic; domain order CAL_domain - PKS_KR - ACP - PKS_KS(Modular-KS) - PKS_AT - PKS_DH - PKS_ER - PKS_KR - PKS_PP - PKS_KS(Modular-KS) - PKS_AT - PKS_DH - PKS_ER - PKS_KR - PKS_PP - PKS_KS(Modular-KS) - PKS_AT - PKS_KR - PKS_PP - PKS_Docking_Cterm
- ABB86409.1: GelB. predicted role: biosynthetic; domain order PKS_Docking_Nterm - PKS_KS(Modular-KS) - PKS_AT - PKS_DH - PKS_KR - PKS_PP - PKS_KS(Modular-KS) - PKS_AT - PKS_KR - ACP - PKS_Docking_Cterm
- ABB86410.1: GelC. predicted role: biosynthetic; domain order PKS_KS(Modular-KS) - PKS_AT - PKS_DH - PKS_ER - PKS_KR - PKS_PP - PKS_KS(Modular-KS) - PKS_AT - PKS_DH - PKS_KR - PKS_PP
- ABB86411.1: GelD

References: PMID 18600054